dihydrodemethylsterigmatocystin (cpd24509) in ModelSEED biochemistry

formula C17H12O6, charge 0, mass 312.0; SMILES O=c1c2c(O)cccc2oc2c3c(cc(O)c12)O[C@H]1OCC[C@@H]31; InChIKey WUSMTEDKVPWFDN-BWKAKNAASA-N

Synonyms: DHDMST

KEGG C20444; MetaCyc CPD-4586

Consumed in:
- dihydrodemethylsterigmatocystin => Versicolorin C (rxn25628)
- S-Adenosyl-L-methionine + dihydrodemethylsterigmatocystin <=> S-Adenosyl-homocysteine + H+ + dihydrosterigmatocystin (rxn25631, EC 2.1.1.109)